TOR1AIP1: innate immunity interactions
Curated in InnateDB. Organism: Homo sapiens.

TOR1AIP1 interacts with ELAVL1 (physical association; TOR1AIP1 rna). anti bait coimmunoprecipitation, epithelial cell, cervical cancer cell line, PMID 19322201
Ubiquitination reaction involving TOR1AIP1 and UBB (ubiquitination reaction). ubiquitinase assay, T cell, T-lymphocyte cell line, PMID 24816145